Scheme of metabolic pathways where enzymes upregulated in specific growth phase during antibiotic production are highlighted
Differential proteomic profiling reveals regulatory proteins and novel links between primary metabolism and spinosad production in Saccharopolyspora spinosa. Qi Yang, et al. Microb Cell Fact. 2014;13:27-27. PMC3936707, Figure 3

Scheme of metabolic pathways where enzymes upregulated in specific growth phase during antibiotic production are highlighted. Enzymes related to the synthesis of spinosad precursors were in red rectangles; the enzymes were underlined when the total PAI value more than 3 which revealed it is a abundant protein in S. spinosa proteome. Black dot indicated a enzyme owned a peak in T2 when compared to other three phases; black triangle signified a protein up-regulated in T2, T3 and T4 while compared to T1 and had a peak in T4. Reactions are reported according to KEGG metabolic pathway databases and Gallo et al. []. Enzyme name abbreviations refer to Additional file : Table S5.
